Reaction: NADH (MNXM10) + O2 (MNXM735438) + rifampicin (MNXM740424) = rifampicin para-naphthoquinone carboxamide (MNXM1368522) + H(+) (MNXM1) + NAD(+) (MNXM8) + H2O (WATER)
Mass and charge balanced.
Compounds:
- NADH (MNXM10; chebi:57945), C21H27N7O14P2, charge -2, SMILES NC(=O)C1=CN([C@@H]2O[C@H](COP(=O)([O-])OP(=O)([O-])OC[C@H]3O[C@@H](N4C=NC5=C4N=CN=C5N)[C@H](O)[C@@H]3O)[C@@H](O)[C@H]2O)C=CC1
- O2 (MNXM735438; chebi:15379), O2, charge 0, SMILES O=O
- rifampicin (MNXM740424; chebi:71365), C43H58N4O12, charge 0, SMILES CO[C@H]1/C=C/O[C@@]2(C)OC3=C(C)C([O-])=C4C(O)=C(NC(=O)/C(C)=C\C=C\[C@H](C)[C@H](O)[C@@H](C)[C@@H](O)[C@@H](C)[C@H](OC(C)=O)[C@@H]1C)C(/C=N/N1CC[NH+](C)CC1)=C(O)C4=C3C2=O
- rifampicin para-naphthoquinone carboxamide (MNXM1368522; chebi:142731), C43H56N4O13, charge -2, SMILES CO[C@@H](/C=C/O[C@@]1(C)OC2=C(C1=O)C1=C(C(=O)C([O-])=C(/C=N/N3CCN(C)CC3)C1=O)C([O-])=C2C)[C@@H](C)[C@@H](OC(C)=O)[C@H](C)[C@H](O)[C@H](C)[C@@H](O)[C@@H](C)/C=C/C=C(/C)C(N)=O
- H(+) (MNXM1; mnx:PROTON), H, charge 1, SMILES [H+]
- NAD(+) (MNXM8; chebi:57540), C21H26N7O14P2, charge -1, SMILES NC(=O)C1=CC=C[N+]([C@@H]2O[C@H](COP(=O)([O-])OP(=O)([O-])OC[C@H]3O[C@@H](N4C=NC5=C4N=CN=C5N)[C@H](O)[C@@H]3O)[C@@H](O)[C@H]2O)=C1
- H2O (WATER; mnx:WATER), H2O, charge 0, SMILES [H]O[H]

The same reaction in each source database:
- Rhea: rifampicin + NADH + O2 = rifampicin para-naphthoquinone carboxamide + NAD(+) + H2O + H(+)

Names: rifampicin monooxygenase
EC numbers: 1.14.13.211 (rifampicin monooxygenase)
Source identifiers: Rhea 58712
MetaNetX MNXR171175
